Curated chemical-gene interactions, Comparative Toxicogenomics Database
Organism: Homo sapiens

Interactions in context:
- ABCC4 protein results in increased export of the compound (PMID 24870404)

Compound: methylarsenic diglutathione (MeSH C571174)
